Riboflavin biosynthesis in Xanthomonas oryzae pv. oryzae (strain MAFF 311018)

Class: Cofactor biosynthesis

Sub-pathway: riboflavin from 2-hydroxy-3-oxobutyl phosphate and 5-amino-6-(D-ribitylamino)uracil
Step 1 of 2: 6,7-dimethyl-8-ribityllumazine synthase, gene ribH (XOO3631), UniProt Q2NZ91, EC 2.5.1.78
  (2S)-2-hydroxy-3-oxobutyl phosphate + 5-amino-6-(D-ribitylamino)uracil = 6,7-dimethyl-8-(1-D-ribityl)lumazine + phosphate + 2 H2O + H(+) [RHEA:26152]
  Evidence for the pathway: by sequence model
